5-chloro-2-methyl-3-(1,2,3,6-tetrahydro-4-pyridinyl)-1H-indole
organism not stated, Comparative Toxicogenomics Database, MeSH C534240

Interactions in context:
- 5-chloro-2-methyl-3-(1,2,3,6-tetrahydro-4-pyridinyl)-1H-indole binds to and results in increased activity of HTR6 protein (PMID 21864673)
